# CXCR4-GNB/G signaling pathway
KEGG network element N01771, Homo sapiens
Type: Reference

## Definition
CXCL12 -> CXCR4 -> GNB/G

## Steps
1) CXCL12 activates CXCR4.
2) CXCR4 activates GNB/G (GNB1, GNB2, GNB3, GNB4, GNB5, GNG2, GNG3, GNG4, GNG5, GNG7, GNG8, GNG10, GNG11, GNG12, GNG13, GNGT1, GNGT2).

## Genes
CXCL12; C-X-C motif chemokine ligand 12 (GeneID 6387)
CXCR4; C-X-C motif chemokine receptor 4 (GeneID 7852)
GNB1; G protein subunit beta 1 (GeneID 2782)
GNB2; G protein subunit beta 2 (GeneID 2783)
GNB3; G protein subunit beta 3 (GeneID 2784)
GNB4; G protein subunit beta 4 (GeneID 59345)
GNB5; G protein subunit beta 5 (GeneID 10681)
GNG2; G protein subunit gamma 2 (GeneID 54331)
GNG3; G protein subunit gamma 3 (GeneID 2785)
GNG4; G protein subunit gamma 4 (GeneID 2786)
GNG5; G protein subunit gamma 5 (GeneID 2787)
GNG7; G protein subunit gamma 7 (GeneID 2788)
GNG8; G protein subunit gamma 8 (GeneID 94235)
GNG10; G protein subunit gamma 10 (GeneID 2790)
GNG11; G protein subunit gamma 11 (GeneID 2791)
GNG12; G protein subunit gamma 12 (GeneID 55970)
GNG13; G protein subunit gamma 13 (GeneID 51764)
GNGT1; G protein subunit gamma transducin 1 (GeneID 2792)
GNGT2; G protein subunit gamma transducin 2 (GeneID 2793)

## Network maps
Chemokine signaling (nt06533)

## Pathways
Chemokine signaling pathway (hsa04062)

## References
Wu Y and Yoder A. Chemokine coreceptor signaling in HIV-1 infection and pathogenesis. PLoS Pathog 5:e1000520 (2009) PMID:20041213
